8-amino-7-oxononanoate biosynthesis IV (MetaCyc pathway; reactions matched in BKMS-react)

1. pimeloyl-[acyl-carrier protein] + L-alanine = 8-amino-7-oxononanoate + CO2 + holo-[acyl-carrier protein]
   enzyme: 8-amino-7-oxononanoate synthase (EC 2.3.1.47) [Escherichia coli K-12 bioF; Arabidopsis thaliana BIOF; Bacillus subtilis subsp. subtilis str. 168 kbl, bioF]
   note: natural substrates, generic, protein
   ids: MetaCyc RXN-11484; BRENDA BR44048
2. pimeloyl-[acp] + NAD+ = 2-enoyl-pimeloyl-[acp] + NADH + H+
   enzyme: enoyl-[acyl-carrier-protein] reductase (NADH) (EC 1.3.1.9) [Saccharomyces cerevisiae S288C FAS1; Escherichia coli K-12 fabI; Arabidopsis thaliana MOD1; Bacillus subtilis subsp. subtilis str. 168 fabI]
   note: natural substrates
   ids: MetaCyc RXN-22024
3. (3R)-3-hydroxypimeloyl-[acp] = 2-enoyl-pimeloyl-[acp] + H2O
   enzyme: 3-hydroxyacyl-[acyl-carrier-protein] dehydratase (EC 4.2.1.59) [Homo sapiens FASN, HTD2; Mus musculus Fasn; Saccharomyces cerevisiae S288C FAS1; Escherichia coli K-12 fabA, fabZ; Arabidopsis thaliana MTHD; Bacillus subtilis subsp. subtilis str. 168 fabZ]
   note: natural substrates
   ids: MetaCyc RXN-22025
4. (3R)-3-hydroxypimeloyl-[acp] + NADP+ = 3-oxopimeloyl-[acp] + NADPH + H+
   enzyme: 3-oxoacyl-[acyl-carrier-protein] reductase (EC 1.1.1.100) [Homo sapiens CBR4, FASN; Mus musculus Cbr4, Fasn; Saccharomyces cerevisiae S288C OAR1, FAS2; Escherichia coli K-12 fabG; Arabidopsis thaliana At1g24360; Bacillus subtilis subsp. subtilis str. 168 fabG]
   note: natural substrates
   ids: MetaCyc RXN-22026
5. glutaryl-CoA + malonyl-[acp] + H+ = 3-oxopimeloyl-[acp] + coenzyme A + CO2
   enzyme: no enzyme assigned
   note: natural substrates
   ids: MetaCyc RXN-22027
Gene names in square brackets are Swiss-Prot proteins with that EC number.